# Fbxo32 (F-box protein 32)

Organism: Mus musculus
Source: UbiBrowser, known E3 ligase substrates

E3 family: F-box

Substrates (4):
- Eif3f (eukaryotic translation initiation factor 3, subunit F): PMID 22199232
- Foxo1 (forkhead box O1): PMID 22199232
- Myod1 (myogenic differentiation 1): PMID 22199232
- Myog (myogenin): PMID 22199232
